Reaction: CO2 + 3-Oxodocosanoyl-[acp] + acyl carrier protein = Eicosanoyl-[acp] + Malonyl-[acyl-carrier protein]
Not balanced or not checked.
Compounds:
- CO2 (MNXM13; chebi:16526), CO2, charge 0, SMILES O=C=O
- 3-Oxodocosanoyl-[acp] (MNXM166241; sabiorkM:26377)
- acyl carrier protein (named as in the source reaction)
- Eicosanoyl-[acp] (MNXM167680; sabiorkM:26378)
- Malonyl-[acyl-carrier protein] (MNXM731938; sabiorkM:5446), C3H3O4*, charge 0, SMILES [*]OC(=O)CC(=O)O

The same reaction in each source database:
- SABIO-RK: Malonyl-[acyl-carrier protein] + Eicosanoyl-[acp] = CO2 + Holo-[acyl-carrier protein] + 3-Oxodocosanoyl-[acp]

Names: beta-ketoacyl-[acyl-carrier-protein] synthase I
EC numbers: 2.3.1.41 (beta-ketoacyl-[acyl-carrier-protein] synthase I)
Source identifiers: SABIO-RK 11308
MetaNetX MNXR130402
